The TRAP transporter TatT protein component (TatT) family (TC 9.A.81)
============================================================

Transporter Classification Database family. Class 9: Incompletely Characterized Transport Systems; subclass 9.A: Recognized transporters of unknown biochemical mechanism.

8.A.91. The TRAP Transporter TatT Protein Component (TatT) family The bacterial acquisition of metabolites is largely facilitated by transporters with unique substrate scopes. The tripartite ATP-independent periplasmic (TRAP) transporters (TC# 2.A.56) comprise a large family of bacterial proteins that facilitate the uptake of a variety of small molecules. It has been reported that some TRAP systems encode a fourth protein, the T component, TatT). TatT is predicted to be a periplasmic-facing lipoprotein that enables the uptake of metabolites from the outer membrane. However, no substrates were previously revealed for any TatT, and their functional role(s) remained enigmatic. Zhai et al. 2023 identified a homolog in Methylococcus capsulatus that binds to sterols, and they reported two additional homologs that bind long-chain fatty acids. Their bioinformatics, quantitative analyses of protein-ligand interactions, and high-resolution crystal structures suggested that TatTs might facilitate the trafficking of hydrophobic or lipophilic substrates and thereby represent a new class of bacterial lipid and fatty acid transporters (Zhai et al. 2023). This hypothesis must remain speculative.